One subsystem of Zhuang2011 - Ecoli FBA with membrane economics (BioModels MODEL1105030000), a genome-scale metabolic model of Escherichia coli: 4 reactions and 7 genes.

1. glutaminase, EC 1.4.1.13, 1.4.7.1, 3.5.1.2
   L-Glutamine + H2O → L-Glutamate + Ammonium  (cytoplasm)
   Genes: pabB [b1812] or glsA [b0485] or glsB [b1524]

2. Glutamate Decarboxylase, EC 4.1.1.15
   L-Glutamate + H → 4-Aminobutanoate + CO2  (cytoplasm)
   Genes: gadA [b3517] or gadB [b1493]

3. glutamate dehydrogenase NADP, EC 1.4.1.13, 1.4.1.3, 1.4.1.4
   L-Glutamate + H2O + Nicotinamide-adenine-dinucleotide-phosphate ⇌ 2-Oxoglutarate + H + Nicotinamide-adenine-dinucleotide-phosphate--reduced + Ammonium  (cytoplasm)
   Genes: gdhA [b1761]

4. glutaminase, EC 1.4.1.13, 1.4.7.1, 3.5.1.2
   L-Glutamine + H2O → L-Glutamate + Ammonium  (periplasm)
   Genes: ansB [b2957]

Genes: gadA, gadB, gdhA, pabB, glsA, glsB, ansB

Subsystem: Glutamate Metabolism